Pathway figure: Role of HIFA on fatty acids metabolism during cancer progression via epigenetic regulation
Paper: Epigenetic crosstalk between hypoxia and tumor driven by HIF regulation. Tiansheng Li, et al. J Exp Clin Cancer Res. 2020;39:224. PMC7592369, F4
Possible Homo sapiens genes, matched automatically to the figure's text: FAS, PTEN, CS, IDH2

Caption: Role of HIF-α on fatty acids metabolism during cancer progression via epigenetic regulation. Two FAO enzymes, the acyl-CoA dehydrogenases MCAD and LCAD, are inhibited by the activated HIF-1α under hipoxia. LCAD and MCAD loss disturbs the process of FAO which leads to ROS alteration via TCA (tricarboxylic acid) cycle and separate LCAD loss inhibits PTEN pathway, which finally mediate resistance to tumor progression. HIF-1α loss-of-function may rescues the resistance and contributes to cancer progression. CS: citrate synthase; ACL: acetone-cyanohydrin lyase; ACC: acetyl-CoA carboxylase alpha
